Organism: Nitrosomonas eutropha (strain DSM 101675 / C91 / Nm57)

Sub-pathway: heme O from protoheme
Step 1 of 1: Protoheme IX farnesyltransferase, gene ctaB (Neut_2389), UniProt Q0ADH9, EC 2.5.1.141
  heme b + (2E,6E)-farnesyl diphosphate + H2O = Fe(II)-heme o + diphosphate [RHEA:28070]
  Location: Cell inner membrane; Multi-pass membrane protein
  Function: Converts heme B (protoheme IX) to heme O by substitution of the vinyl group on carbon 2 of heme B porphyrin ring with a hydroxyethyl farnesyl side group.
  Evidence for the pathway: by sequence model

Pathway: heme O biosynthesis (porphyrin-containing compound metabolism) in Nitrosomonas eutropha (strain DSM 101675 / C91 / Nm57).
